Nomifensine
Danio rerio, Comparative Toxicogenomics Database, MeSH D009627

Interactions in context:
- Nomifensine inhibits the reaction [Oxidopamine results in decreased activity of CAT protein] (PMID 29906474)
- Nomifensine inhibits the reaction [Oxidopamine results in decreased expression of GCLC mRNA] (PMID 29906474)
- Nomifensine inhibits the reaction [Oxidopamine results in decreased expression of GCLM mRNA] (PMID 29906474)
- Nomifensine inhibits the reaction [Oxidopamine results in decreased expression of HMOX1 mRNA] (PMID 29906474)
- Nomifensine inhibits the reaction [Oxidopamine results in decreased expression of NFE2L2A mRNA] (PMID 29906474)

Effects on cell and tissue processes:
- Nomifensine inhibits the reaction [Oxidopamine results in increased cell death], in Diencephalon, Dopaminergic Neurons (PMID 29906474)
- Nomifensine inhibits the reaction [Oxidopamine results in decreased glutathione peroxidase activity] (PMID 29906474)
- Nomifensine inhibits the reaction [Oxidopamine results in increased lipid catabolic process] (PMID 29906474)
- Nomifensine inhibits the reaction [Oxidopamine results in decreased locomotion involved in locomotory behavior] (PMID 29906474)
- Nomifensine inhibits the reaction [Oxidopamine results in decreased superoxide dismutase activity] (PMID 29906474)
- Nomifensine inhibits the reaction [Oxidopamine results in decreased swimming behavior] (PMID 29906474)
